CYTL1 (Homo sapiens): relations recorded in Comparative Toxicogenomics Database
Pathway Commons computed the links between genes from records about chemicals. Many just mean that two genes share a chemical or a treatment in the cited papers.

CYTL1 has its expression controlled by NOG [PMID 27188386].
CYTL1 has its state changed by ABCC1 [PMID 12018890, 15761015, 23052202]; AQP9 [PMID 15336539, 15761015, 16968895, 19100828, 23563754, 25953102]; CSF3 [PMID 15761015, 22940758]; SLC2A1 [PMID 15761015, 17064664].
CYTL1 is affected by 17beta-estradiol [PMID 25878060]; 2,3,7,8-tetrachlorodibenzodioxine [PMID 21998131]; 2-methylcholine [PMID 21179406]; 4,4'-sulfonyldiphenol [PMID 27685785]; Arsenic Trioxide [PMID 15070760, 15761015, 15894607]; T-2 toxin [PMID 31863870]; all-trans-retinoic acid [PMID 15894607, 17218384, 33167477]; benzo[a]pyrene [PMID 27901495, 30157460]; bisphenol A [PMID 27685785]; carbamazepine [PMID 25979313]; cobalt dichloride [PMID 19320972]; deoxynivalenol [PMID 31863870]; dorsomorphin [PMID 27188386]; fonofos [PMID 22847954]; hydrogen peroxide [PMID 15761015]; nickel atom [PMID 24768652, 25583101]; parathion [PMID 22847954]; perfluorononanoic acid [PMID 25812627]; perfluorooctanoic acid [PMID 25812627]; reactive oxygen species [PMID 15761015]; terbufos [PMID 22847954]; trichostatin A [PMID 24935251, 26272509, 27188386]; triclosan [PMID 30510588]; valproic acid [PMID 23179753, 24383497, 24935251, 25979313, 26272509, 27188386 and 1 more]; vorinostat [PMID 26272509, 27188386].
CYTL1 is in a complex with SP1.